FGFR2 fusion
KEGG variant 2263v2, Homo sapiens
Type: 
Gene: FGFR2  fibroblast growth factor receptor 2

## Variations
* FGFR2-BICC1 fusion, translocation t(10;10)(q21;q26)
* FGFR2-CASP7 fusion, translocation t(10;10)(q25;q26)

## Drugs that target it
* Erdafitinib: D10927<JP/US>
* Futibatinib: D11725<JP/US>
* Infigratinib (DG03062): D11611
* Pemigatinib: D11417<JP/US>
* Tasurgratinib (DG03234): D12405<JP>

## References
* Marandino L et al. Erdafitinib for the treatment of urothelial cancer. Expert Rev Anticancer Ther 19:835-846 (2019) doi:10.1080/14737140.2019.1671190
* Nadal R and Bellmunt J. Management of metastatic bladder cancer. Cancer Treat Rev 76:10-21 (2019) doi:10.1016/j.ctrv.2019.04.002
